# ent-Cassa-12,15-dien-2beta-ol + [Reduced NADPH---hemoprotein reductase] + Oxygen <=> ent-Cassa-12,15-dien-2-one + [Oxidized NADPH---hemoprotein reductase] + 2 H2O
KEGG reaction R11983

Equation
ent-Cassa-12,15-dien-2beta-ol + [Reduced NADPH---hemoprotein reductase] + Oxygen <=> ent-Cassa-12,15-dien-2-one + [Oxidized NADPH---hemoprotein reductase] + 2 H2O

Compounds
- H2O (C00001, H2O)
- Oxygen (C00007, O2)
- [Reduced NADPH---hemoprotein reductase] (C03024)
- [Oxidized NADPH---hemoprotein reductase] (C03161)
- ent-Cassa-12,15-dien-2beta-ol (C21827, C20H32O)
- ent-Cassa-12,15-dien-2-one (C21828, C20H30O)

Substrate-product pairs
- ent-Cassa-12,15-dien-2beta-ol / ent-Cassa-12,15-dien-2-one (RC00144)

Enzymes
- ent-cassadiene hydroxylase (EC 1.14.14.69)

Comment
- the second step of three-step reaction (see R11981, R11982+R11983+R11984)

Cross-references
- RHEA: 55491
